Sema4f: innate immunity interactions
Curated in InnateDB. Organism: Mus musculus.

Stat4 interacts with Sema4f (transcriptional regulation; Sema4f dna). chromatin immunoprecipitation array, CD4-positive helper T cell, PMID 19710469